EC 2.3.2.34: E2 NEDD8-conjugating enzyme (BRENDA)
Reaction: [E1 NEDD8-activating enzyme]-S-[NEDD8 protein]-yl-L-cysteine + [E2 NEDD8-conjugating enzyme]-L-cysteine = [E1 NEDD8-activating enzyme]-L-cysteine + [E2 NEDD8-conjugating enzyme]-S-[NEDD8-protein]-yl-L-cysteine
Class: Transferases > Acyltransferases > Aminoacyltransferases
Synonyms: E2 neddylation conjugating enzyme, NEDD8 E2, NEDD8-carrier-protein E2, NEDD8-conjugating enzyme, NEDD8-conjugating enzyme E2, NEDD8-E2, neddylation conjugating E2 enzyme, neddylation conjugating enzyme, neddylation E2-conjugating enzyme, Ubc12, UBE2F, UBE2M
MetaCyc pathways: protein NEDDylation

BRENDA reference 757651
Organisms: Homo sapiens
Natural substrates and products: [E1 NEDD8-activating enzyme]-S-[NEDD8 protein]-yl-L-cysteine + [E2 NEDD8-conjugating enzyme]-L-cysteine -> [E1 NEDD8-activating enzyme]-L-cysteine + [E2 NEDD8-conjugating enzyme]-S-[NEDD8-protein]-yl-L-cysteine
Function: physiological function (UBE2M is a dual E2 for targeted ubiquitylation and degradation of UBE2F, acting as a neddylation E2 to activate cullin 3-Keap1 E3 under physiological condition, but as an ubiquitylation E2 for Parkin-DJ-1 E3 under stressed conditions. UBE2M-induced UBE2F degradation leads to CRL5 inactivation and subsequent NOXA accumulation to suppress the growth of lung cancer cells)
Expression: up-regulated (UBE2M is a stress-inducible gene subjected to cis-trans-activation by hypoxia-inducible factor-1alpha and transcription factor AP-1. MLN4924, a small molecule inhibitor of E1 NEDD8-activating enzyme, up-regulates UBE2M via blocking degradation of hypoxia-inducible factor-1alpha and transcription factor AP-1)
Source tissue: A-427 cell; lung cancer cell; NCI-H1299 cell; NCI-H2170 cell; NCI-H358 cell; SK-MES-1 cell
Names used: neddylation conjugating E2 enzyme; Ubc12; UBE2F; UBE2M